PSG6
Organism: Homo sapiens
Protein name: Pregnancy-specific beta-1-glycoprotein 6

Receptors in cell-cell communication lists:
- DSCAM (Cell adhesion molecule DSCAM): listed by Cellinker (via LIANA), LIANA consensus, NicheNet v2